# hsa-let-7e-5p

Organism: Homo sapiens
Source: miRTarBase
Content: experimentally tested microRNA to target interactions; genes are those of the organism named

Repressed targets with strong evidence (20):
- IGF1R (insulin like growth factor 1 receptor): Luciferase reporter assay, qRT-PCR, Western blot (site CCCCCAAACAUUUAUCUACCUCA, UUUGCCAGAGUUUGUCUACCUCU); PMID 24582811
- CCND1 (cyclin D1): Luciferase reporter assay, qRT-PCR, Western blot; qRT-PCR, Western blot; PMID 21969366, 24100610
- AGO1 (argonaute RISC component 1): Immunohistochemistry, Immunoprecipitaion, Luciferase reporter assay, Northern blot, qRT-PCR, Western blot (site tccttattcctcctacctcc); PMID 23426184
- HMGA2 (high mobility group AT-hook 2): Luciferase reporter assay, qRT-PCR (site ACGTTCGATTTCTACCTCA, ACCTGAATACCACTTACCTCA); PMID 17437991
- IGF1 (insulin like growth factor 1): Luciferase reporter assay, qRT-PCR, Western blot (site GGGCAAUAUGUCAUCUACCUACCUCA, UUCACAAGCCUCCUGUACCUCA); PMID 24582811
- TNFAIP3 (TNF alpha induced protein 3): Luciferase reporter assay, Western blot; PMID 26110642
- SNHG12 (small nucleolar RNA host gene 12): Luciferase reporter assay, qRT-PCR; PMID 33630421
- TNFRSF10B (TNF receptor superfamily member 10b): qRT-PCR, Western blot; PMID 24120475
- ARID3A (AT-rich interaction domain 3A): Luciferase reporter assay, qRT-PCR, Western blot (site CUACCUC, GATGGAG); PMID 28408353
- MYCN (MYCN proto-oncogene, bHLH transcription factor): Reporter assay; Luciferase reporter assay, Microarray, qRT-PCR, Western blot; PMID 21654684, 23774216
- SMC1A (structural maintenance of chromosomes 1A): Luciferase reporter assay, Reporter assay;Other (site caaccttccccctacctc); PMID 15131085
- UBQLN4 (ubiquilin 4): Luciferase reporter assay, Western blotting, qRT-PCR (site CUCCACACCUGACCCUGCCUCA); PMID 38820386
- WNT1 (Wnt family member 1): Flow, Immunoblot, Luciferase reporter assay, Microarray, qRT-PCR; PMID 19398721
- EZH2 (enhancer of zeste 2 polycomb repressive complex 2 subunit): qRT-PCR, Western blot; PMID 24100610
- SYT7 (synaptotagmin 7): Luciferase reporter assay, Immunohistochemistry (IHC); PMID 31663645
- PLK1 (polo like kinase 1): Microarray, qRT-PCR, Western blot; PMID 25970317
- MMP9 (matrix metallopeptidase 9): Luciferase reporter assay, qRT-PCR, Western blot; PMID 24503540
- AURKB (aurora kinase B): Luciferase reporter assay, Microarray, qRT-PCR, Western blot; PMID 23774216
- LIN28A (lin-28 RNA binding posttranscriptional regulator A): Luciferase reporter assay, Microarray, qRT-PCR, Western blot; PMID 23774216
- FASLG (Fas ligand): Luciferase reporter assay (site UCAAGGUGGGCCUUGCUACCUCA); Luciferase reporter assay, westernblotting, qrt-pcr; PMID 26826505, 33168041

Tested and not found to be a functional target (2):
- EIF3J (eukaryotic translation initiation factor 3 subunit J): Luciferase reporter assay, Reporter assay; PMID 15131085
- MPL (MPL proto-oncogene, thrombopoietin receptor): Luciferase reporter assay; PMID 20445018

Weak evidence from CLASH, PMID 23622248 (295):
PMPCA, CARM1, SUGP2, AEBP2, GLUL, DHX15, USE1, RNF26, NAA60, TDRD7, SETD1A, NCLN, SERF2, LSR, MTCH2, PRPF8, CELF2, GTF2I, SPTBN1, BMP2K, HIF1AN, PIGP, USP37, BSDC1, BAZ1B,
NDST1, PSMD2, NOLC1, RPL27A, CCDC97, ARNT2, UBE2H, CENPP, PIGS, DCAF6, STARD7, DHX57, ZNF770, EIF4A1, SVIL, MT-ND5, FDPS, PSMA6, GARRE1, KATNAL1, COX14, RHBDD2, NUDT8, ZFP3, XIAP,
CBX5, ARHGAP19, OTUD5, TENT2, SALL1, ZNF284, SKIC2, CLTC, HS6ST2, RBM8A, RPSA, PRRC2A, MT-ND2, HNRNPUL1, RABL6, LMNA, MT-CO3, PA2G4, RPN2, RSL1D1, RUNX1T1, POLD1, CCDC106, AGO2, GPM6B,
PPP1R2, SGSM3, MKI67, RBBP4, SLC2A11, EIF4EBP2, GMPS, ZFP62, SHANK1, ANKRD40, NF1, H2BC18, CFAP263, AMPD2, SPCS3, THADA, UROC1, SSB, PES1, NICN1, RPL12, PGD, RPA1, YWHAQ, PPP1R10,
TBC1D31, LRRC41, CHD9, CWC15, RBM14, CLDN4, GATB, LMLN, PHF3, YWHAG, RPL10, SUZ12, SEC23IP, ZNF652, ZNF236, SUB1, NOCT, FHIP2A, RRAGC, SPATA13, RPLP2, SPAG9, DTNB, CDCA3, TIMP3,
SERBP1, PLCXD1, UBE2V2, OR7D2, RPS27, PSME4, C19orf48P, LHFPL2, DYRK2, STAM, DSP, RPRD2, HLA-C, BRI3, SMAP2, MATR3, MARCHF5, NUP155, MT-ND1, SPCS2, CCNG1, TMEM107, MTMR14, RNMT, LUZP1,
NCBP1, NUDT15, PCBP2, DAAM1, MRPS2, MSMO1, OTUB1, PPP2R1A, STAT3, AGMAT, MYO9B, JAZF1, ZNF805, SLCO4A1, PSD3, UGGT1, ZNF256, PIGN, TRPV1, PRAMEF13, SEMA4B, CABLES1, VGLL4, CDH18, CREBBP,
WDR48, SREBF1, PAX3, FAM219B, GNG5, DZIP1, TUBA1B, TTLL12, NDUFA3, RANBP2, OCLN, ARID1A, RBM4, VAMP2, TNFAIP1, SLCO3A1, TERF1, MTFR1, YWHAE, ZNF451, SRSF2, TCF4, MED13L, SQLE, MT-ATP6,
APPL1, PHKA1, DIAPH1, SPRING1, CDKAL1, PFAS, WDR4, CA5B, ENSA, HNRNPC, WDFY3, BTRC, PDCD11, MT-ND4, EN2, ARCN1, MACF1, IRS4, IRS2, RACGAP1, PDP2, SUPT4H1, SLC38A2, ZFAND5, UBN2,
DCAF8, COX10, MS4A10, C11orf91, RAI2, NCKIPSD, KATNB1, SCD, PACS2, IGF2BP3, ALG13, VARS1, QSOX1, TNFRSF1A, KRABD4, TIMM50, BLTP2, FOXD4L6, SPN, MT-CO1, MIDEAS, CTC1, RCC1L, NDUFS5, NME4,
CYP2B6, TXNRD1, SKA2, PYCR1, TRRAP, PPIG, PTK2, IVD, CHD7, NRSN2, UBAP2L, RAP1A, DCBLD2, BAHCC1, GTF3C1, POLR3D, CNBP, GTPBP8, HMGB1, LRRC8A, DGCR8, SLC12A4, COL6A1, SCMH1, RMND5A,
NT5DC2, RCOR3, VPS13D, CDC5L, ATXN2L, ZKSCAN7, MT-ND3, JMJD1C, COPG1, TUBB4B, IRGQ, UTP15, CTSA, CRK, NCKAP5L, BLTP3A, HIPK1, SCYL1, RDX, COX16

Weak evidence from HITS-CLIP, PMID 19536157 (2):
PAFAH2, NAP1L1

Weak evidence from HITS-CLIP, PMID 23313552 (15):
ADH5, AMD1, ATXN2, CHTOP, CTPS1, DNAJC28, EDEM3, FPR1, IPO9, KIAA1328, NHLRC2, PRSS22, ZNF417, ZNF443, ZNF799

Weak evidence from HITS-CLIP, PMID 23706177 (22):
- ARL8B (ARF like GTPase 8B)
- BRI3BP (BRI3 binding protein)
- COX6B1 (cytochrome c oxidase subunit 6B1)
- CPA4 (carboxypeptidase A4)
- DNAH9 (dynein axonemal heavy chain 9)
- DTX3L (deltex E3 ubiquitin ligase 3L)
- EIF4A3 (eukaryotic translation initiation factor 4A3)
- INTS7 (integrator complex subunit 7)
- ITGA3 (integrin subunit alpha 3)
- MTX3 (metaxin 3)
- PHACTR4 (phosphatase and actin regulator 4)
- PRIM2 (DNA primase subunit 2)
- RAB19 (RAB19, member RAS oncogene family)
- RFC2 (replication factor C subunit 2)
- SAR1A (secretion associated Ras related GTPase 1A)
- SLC19A3 (solute carrier family 19 member 3)
- SLC38A7 (solute carrier family 38 member 7)
- STAT2 (signal transducer and activator of transcription 2)
- ZFAND4 (zinc finger AN1-type containing 4)
- ZNF578 (zinc finger protein 578)
- ZNF584 (zinc finger protein 584)
- ZNF738 (zinc finger protein 738)

Weak evidence from HITS-CLIP, PMID 23824327 (3):
- RWDD1 (RWD domain containing 1)
- FMO4 (flavin containing dimethylaniline monoxygenase 4)
- ZNF556 (zinc finger protein 556)

Weak evidence from PAR-CLIP, PMID 20371350 (15):
- GOLGA4 (golgin A4)
- PARP16 (poly(ADP-ribose) polymerase family member 16)
- TRIM71 (tripartite motif containing 71)
- PEG10 (paternally expressed 10)
- VCF1 (VCP nuclear cofactor family member 1)
- CALU (calumenin)
- SURF4 (surfeit 4)
- ABHD17C (abhydrolase domain containing 17C, depalmitoylase)
- BACH1 (BTB domain and CNC homolog 1)
- C1orf21 (chromosome 1 open reading frame 21)
- ZBTB37 (zinc finger and BTB domain containing 37)
- TGOLN2 (trans-golgi network protein 2)
- E2F6 (E2F transcription factor 6)
- THYN1 (thymocyte nuclear protein 1)
- EMILIN2 (elastin microfibril interfacer 2)

Weak evidence from PAR-CLIP, PMID 21572407 (47):
- ACTA1 (actin alpha 1, skeletal muscle)
- ADIPOR2 (adiponectin receptor 2)
- AKAP8 (A-kinase anchoring protein 8)
- ARIH1 (ariadne RBR E3 ubiquitin protein ligase 1)
- ASPNAT (aspartate N-acetyltransferase)
- BEND4 (BEN domain containing 4)
- C19orf47 (chromosome 19 open reading frame 47)
- CCNT2 (cyclin T2)
- CDKN1A (cyclin dependent kinase inhibitor 1A)
- CDV3 (CDV3 homolog)
- COLEC12 (collectin subfamily member 12)
- DNAL1 (dynein axonemal light chain 1)
- DUSP1 (dual specificity phosphatase 1)
- ECHDC1 (ethylmalonyl-CoA decarboxylase 1)
- EPHA4 (EPH receptor A4)
- FAM222B (family with sequence similarity 222 member B)
- FBXL20 (F-box and leucine rich repeat protein 20)
- HAND1 (heart and neural crest derivatives expressed 1)
- HASPIN (histone H3 associated protein kinase)
- IGF2BP1 (insulin like growth factor 2 mRNA binding protein 1)
- LRIG3 (leucine rich repeats and immunoglobulin like domains 3)
- MAPK6 (mitogen-activated protein kinase 6)
- MCF2L2 (MCF.2 cell line derived transforming sequence-like 2)
- MSI2 (musashi RNA binding protein 2)
- MXD1 (MAX dimerization protein 1)
- NAA30 (N-alpha-acetyltransferase 30, NatC catalytic subunit)
- PDZD8 (PDZ domain containing 8)
- PEX11B (peroxisomal biogenesis factor 11 beta)
- PGRMC1 (progesterone receptor membrane component 1)
- PLEKHA3 (pleckstrin homology domain containing A3)
- PM20D2 (peptidase M20 domain containing 2)
- PRORP (protein only RNase P catalytic subunit)
- RAD18 (RAD18 E3 ubiquitin protein ligase)
- RBM12B (RNA binding motif protein 12B)
- RRM2 (ribonucleotide reductase regulatory subunit M2)
- SALL3 (spalt like transcription factor 3)
- SLC16A9 (solute carrier family 16 member 9)
- SUOX (sulfite oxidase)
- TGFBR3 (transforming growth factor beta receptor 3)
- TXLNA (taxilin alpha)
- TXLNG (taxilin gamma)
- UBXN2B (UBX domain protein 2B)
- USP38 (ubiquitin specific peptidase 38)
- ZNF200 (zinc finger protein 200)
- ZNF264 (zinc finger protein 264)
- ZNF460 (zinc finger protein 460)
- ZNF611 (zinc finger protein 611)

Weak evidence from PAR-CLIP, PMID 22012620 (5):
LEFTY1, OPRL1, RRAD, SOD2, WASL

Weak evidence from PAR-CLIP, PMID 22100165 (6):
- ATP6V1G1 (ATPase H+ transporting V1 subunit G1)
- FMNL3 (formin like 3)
- ZNF774 (zinc finger protein 774)
- ANKRD46 (ankyrin repeat domain 46)
- COXFA4P1 (COXFA4 pseudogene 1)
- KIF27 (kinesin family member 27)

Weak evidence from PAR-CLIP, PMID 22291592 (4):
PLEKHO1, SLC12A7, SNX17, TBC1D19

Weak evidence from PAR-CLIP, PMID 23446348 (24):
- AK4 (adenylate kinase 4)
- ARID3B (AT-rich interaction domain 3B)
- C1orf210 (chromosome 1 open reading frame 210)
- CD59 (CD59 molecule (CD59 blood group))
- COIL (coilin)
- DIABLO (diablo IAP-binding mitochondrial protein)
- DNA2 (DNA replication helicase/nuclease 2)
- DVL3 (dishevelled segment polarity protein 3)
- ESPL1 (extra spindle pole bodies like 1, separase)
- FBXW2 (F-box and WD repeat domain containing 2)
- FERRY3 (FERRY endosomal RAB5 effector complex subunit 3)
- FIGN (fidgetin, microtubule severing factor)
- FZD9 (frizzled class receptor 9)
- IGDCC4 (immunoglobulin superfamily DCC subclass member 4)
- IKZF3 (IKAROS family zinc finger 3)
- ONECUT2 (one cut homeobox 2)
- PPP2R2A (protein phosphatase 2 regulatory subunit Balpha)
- STK4 (serine/threonine kinase 4)
- TRMO (tRNA methyltransferase O)
- TSLIG1 (tRNA splicing ligase complex subunit 1)
- YOD1 (YOD1 deubiquitinase)
- ZCCHC3 (zinc finger CCHC-type containing 3)
- ZNF566 (zinc finger protein 566)
- ZNF644 (zinc finger protein 644)

Weak evidence from PAR-CLIP, PMID 23592263 (89):
ABT1, ACOT9, AHCYL2, AHR, AP1S1, AREL1, ATG12, ATG9A, ATP6V1F, ATXN7L3, ATXN7L3B, BZW1, C19orf53, C1RL, CEP120, COL8A1, CRY2, DISC1, EDN1, EFHD2, EIF4G2, FAM43A, FNDC3A, FXN, GABPB1,
GLO1, GRPEL2, H2BC12, HERPUD1, HMGA1, ICOSLG, IFNLR1, KCTD21, KIAA0930, KLHDC8B, KREMEN1, LIMD2, LRRC20, LYN, MAP2K7, MDM4, MEIS3P1, MIEF1, MLLT10, MRPL12, MTUS1, NAA20, NKAPD1, NOA1, NOM1,
NR6A1, NUCB2, OPA3, OTULINL, PCGF3, PGM2L1, PLAGL2, PLXND1, PMAIP1, POFUT3, POLR2D, PPP1R15B, QDPR, RAB40C, RABL2A, RABL2B, RHD, RIMOC1, RNF144B, RRM1, SACK1G, SLC11A2, SLC20A1, SOCS1, SYNJ2BP,
THEM6, TMED5, TMTC3, TNFSF9, TSC22D2, TUBB2A, VCL, YAE1, YWHAZ, ZBTB5, ZC3HAV1L, ZNF28, ZNF587, ZNF8

Weak evidence from PAR-CLIP, PMID 24398324 (28):
STRN, CEP135, MFSD8, PDE12, RNFT1, SUMO1, NSD1, NHLRC3, SMARCAD1, GGA3, THBS1, ACER2, RNF44, KMT2D, CELF1, RAB11FIP4, KPNA5, MBD2, CLDN12, SDR42E1, PLCG2, RBFOX2, H2BC5, NCOA3, SLC10A7,
SLC5A6, SEMA4C, SMCR8

Weak evidence from PAR-CLIP, PMID 26701625 (27):
CASTOR2, CRX, CXCL8, DYRK3, ERO1A, FNDC9, GATM, GPAT4, KIAA1143, MARCKSL1, MARS2, MEF2D, MIDN, MYO18A, PBX2, PDLIM5, PLD3, POLL, POTEG, POTEM, RHBDF2, SOCS7, SYT1, TOMM40L, TRAPPC10,
TUBB4A, ZNF609

Weak evidence from PAR-CLIP, PMID 27292025 (10):
IL6R, STX3, MAGEA6, MAGEA3, TMED4, USP47, PRR5-ARHGAP8, PDGFB, AQP6, MAGEA12

Weak evidence from TRAP, PMID 24510096 (1):
MYC
